SynGO synapse annotation of Ap3b2
Organism: Mus musculus
Type: Gene Ontology causal activity model
Rationale: Figure 6C: in NCAM-/-, which disrupts AP2-based SV endocytosis, pulldowns of synaptophysin from crude SV fractions yielded a strong increase in AP-3. This suggests an increase of endocytosis via AP3 pathways. Figure 7. AP3-mediated bulk membrane retrieval was enhanced in NCAM-/- synaptic boutons. Figure 8. AP3-dependent synaptic vesicle endocytosis and intrasynaptic processing are upregulated in NCAM-/- synaptic boutons. The antibody for AP3 targeted AP3B2.. Experimental description: M&M: "To prepare cultures of hippocampal neurons, 1- to 3-d-old C57BL/6J and NCAM-/- mice of either sex from homozygous breeding pairs were used." antibody: "neuronal adaptin-like protein beta (βNAP) subunit of AP-3 (clone 18, catalog #610892)" note; this is AP3B2
Gene products: Ap3b2

Annotated activities:
1. activity of Ap3b2 [PMID 24133283]
   part of: synaptic vesicle endocytosis (occurs in hippocampal formation) [PMID 24133283]